Organism: Homo sapiens

Receptors in cell-cell communication lists:
- BMPR 1A/1B/2: listed by Kirouac 2010

Ligand: bone morphogenetic protein 5 (BMP5)